Relations of Homo sapiens UROD in HumanCyc, through Pathway Commons
These relations were computed from reaction records, so a cited paper may support only one of the underlying steps.

UROD controls consumption of uroporphyrinogen I(8-) [PMID 6822570, 8644733, 9564029, 14633982].
UROD controls production of coproporphyrinogen I(4-) [PMID 6822570, 8644733, 9564029, 14633982].